EC 2.4.99.12: lipid IVA 3-deoxy-D-manno-octulosonic acid transferase

Reaction catalysed:
- a lipid IVA + CMP-3-deoxy-beta-D-manno-octulosonate = an alpha-Kdo-(2->6)-lipid IVA + CMP + H(+)
Other names: 3-deoxy-D-manno-oct-2-ulosonic acid transferase; 3-deoxy-manno-octulosonic acid transferase; KDO transferase; lipid IVA KDO transferase
Comments:
- The enzyme from Escherichia coli is bifunctional and transfers two 3-deoxy-D-manno-oct-2-ulosonate residues to lipid IVA (cf. EC 2.4.99.13).
- The monofunctional enzymes from Bordetella pertusis, Aquifex aeolicus and Haemophilus influenzae catalyze the transfer of a single 3-D-manno-oct-2-ulosonate residue from CMP-3-D-manno-oct-2-ulosonate to lipid IVA.
- The enzymes from Chlamydia transfer three or more 3-deoxy-D-manno-oct-2-ulosonate residues and generate genus-specific epitopes.
Class: Transferases (EC 2.-.-.-) > Glycosyltransferases (EC 2.4.-.-) > Transferring other glycosyl groups (EC 2.4.99.-)
Rhea reactions: lipid IVA (E. coli) + CMP-3-deoxy-beta-D-manno-octulosonate = alpha-Kdo-(2->6)-lipid IVA (E. coli) + CMP + H(+) (RHEA:28066); a lipid IVA + CMP-3-deoxy-beta-D-manno-octulosonate = an alpha-Kdo-(2->6)-lipid IVA + CMP + H(+) (RHEA:67844)
Pathways recorded on its proteins:
- Bacterial outer membrane biogenesis; LPS core biosynthesis (17)
- Glycolipid biosynthesis; KDO(2)-lipid A biosynthesis; KDO(2)-lipid A from CMP-3-deoxy-D-manno-octulosonate and lipid IV(A) (8)

Swiss-Prot proteins (18 in 18 organisms):
- Aquifex aeolicus (strain VF5): kdtA (O66663)
- Arabidopsis thaliana (Mouse-ear cress): KDTA (Q8VZA5)
- Bordetella pertussis: waaA (Q45374)
- Chlamydia muridarum (strain MoPn / Nigg): waaA (Q9PKI5)
- Chlamydia pneumoniae (Chlamydophila pneumoniae): waaA (Q46222)
- Chlamydia trachomatis serovar A (strain ATCC VR-571B / DSM 19440 / HAR-13): waaA (Q3KMF4)
- Chlamydia trachomatis serovar D (strain ATCC VR-885 / DSM 19411 / UW-3/Cx): waaA (P0CE14)
- Chlamydia trachomatis serovar L2 (strain ATCC VR-902B / DSM 19102 / 434/Bu): waaA (B0B9V8)
- Chlamydophila psittaci (strain ATCC VR-125 / 6BC) (Chlamydia psittaci): waaA (F0T4D1)
- Escherichia coli (strain K12): waaA (P0AC75)
- Escherichia coli O157:H7: waaA (P0AC77)
- Escherichia coli O6:H1 (strain CFT073 / ATCC 700928 / UPEC): waaA (P0AC76)
- Haemophilus influenzae (strain ATCC 51907 / DSM 11121 / KW20 / Rd): waaA (P44806)
- Rickettsia bellii (strain RML369-C): waaA (Q1RGU8)
- Rickettsia conorii (strain ATCC VR-613 / Malish 7): waaA (Q92JE9)
- Rickettsia felis (strain ATCC VR-1525 / URRWXCal2) (Rickettsia azadi): waaA (Q4UND5)
- Rickettsia prowazekii (strain Madrid E): waaA (Q9ZE58)
- Rickettsia typhi (strain ATCC VR-144 / Wilmington): waaA (Q68XV7)
